Reaction: pyruvate (MNXM23) + NH4(+) (MNXM729302) + 2-methyl-3-sulfanylbutan-1-ol (MNXM818944) = S-(4-hydroxy-3-methylbutan-2-yl)-L-cysteine (MNXM818947) + H2O (WATER)
Mass and charge balanced.
Compounds:
- pyruvate (MNXM23; chebi:15361), C3H3O3, charge -1, SMILES CC(=O)C(=O)[O-]
- NH4(+) (MNXM729302; chebi:28938), H4N, charge 1, SMILES [H][N+]([H])([H])[H]
- 2-methyl-3-sulfanylbutan-1-ol (MNXM818944; chebi:156147), C5H12OS, charge 0, SMILES CC(S)C(C)CO
- S-(4-hydroxy-3-methylbutan-2-yl)-L-cysteine (MNXM818947; chebi:156146), C8H17NO3S, charge 0, SMILES CC(CO)C(C)SC[C@H]([NH3+])C(=O)[O-]
- H2O (WATER; mnx:WATER), H2O, charge 0, SMILES [H]O[H]

The same reaction in each source database:
- MetaCyc: S-(4-hydroxy-3-methylbutan-2-yl)-L-cysteine + H2O => 2-methyl-3-sulfanylbutan-1-ol + pyruvate + ammonium
- Rhea: S-(4-hydroxy-3-methylbutan-2-yl)-L-cysteine + H2O = 2-methyl-3-sulfanylbutan-1-ol + pyruvate + NH4(+)
- ModelSEED: H2O + S-(4-hydroxy-3-methylbutan-2-yl)-L-cysteine = NH3 + Pyruvate + 2-methyl-3-sulfanylbutan-1-ol

Names: cysteine-S-conjugate beta-lyase
EC numbers: 4.4.1.13 (cysteine-S-conjugate beta-lyase)
Source identifiers: MetaCyc RXN-19552, Rhea 64748, ModelSEED rxn45033
MetaNetX MNXR186063
